Viper Venoms
Echis carinatus, Comparative Toxicogenomics Database, MeSH D014757

Effects on cell and tissue processes:
- Ascorbic Acid inhibits the reaction [Viper Venoms results in increased proteolysis], in Venoms (PMID 30276921)
- Viper Venoms results in increased proteolysis, in Venoms (PMID 30276921)
